Pathway figure: Ingenuity Pathway Analysis (IPA) of the 39 differentially expressed genes in MFG transcriptome at 18 hpi vs
Paper: Contribution of mammary epithelial cells to the immune response during early stages of a bacterial infection to Staphylococcus aureus. Pauline Brenaut, et al. Vet Res. 2014;45(1):16-16. PMC3937043, F5
Text mining of the figure suggests these Homo sapiens genes: ZFP36, SERPINA1, CTSZ, IL1B, BCL2A1, EGR1, GADD45A

Caption: Ingenuity Pathway Analysis (IPA) of the 39 differentially expressed genes in MFG transcriptome at 18 hpi vs. before infection (T0). The IPA legend defining the symbols depicted in IPA networks is given in the inset. Direct interaction is in solid line whereas indirect interaction is indicated by a dotted line.
